# beta-glucan degradation locus of Bacteroides fluxus YIT 12057 (PUL0646)

Experimentally studied polysaccharide utilization locus (dbCAN-PUL).
Substrate: beta-glucan
Direction: degradation
Organism: Bacteroides fluxus YIT 12057
Genome: NZ_GL882612.1, 2624-15125
Loci: HMPREF9446_RS02735-HMPREF9446_RS02760 (HMPREF9446_00611-HMPREF9446_00616)
Evidence: recombinant protein expression, crystallization, affinity gel electrophoresis, isothermal titration calorimetry
PMID: 33587952
CAZyme families: GH158,GH3
Paper: Distinct protein architectures mediate species-specific beta-glucan binding and metabolism in the human gut microbiota. 33587952, J Biol Chem. 2021 Jan-Jun;296:100415. doi: 10.1016/j.jbc.2021.100415. Epub 2021 Feb 13.

Complex glycans that evade our digestive system are major nutrients that feed the human gut microbiota (HGM). The prevalence of Bacteroidetes in the HGM of populations worldwide is engendered by the evolution of polysaccharide utilization loci (PULs), which encode concerted protein systems to utilize the myriad complex glycans in our diets. Despite their crucial roles in glycan recognition and transport, cell-surface glycan-binding proteins (SGBPs) remained understudied cogs in the PUL machinery. Here, we report the structural and biochemical characterization of a suite of SGBP-A and SGBP-B structures from three syntenic beta(1,3)-glucan utilization loci (1,3GULs) from Bacteroides thetaiotaomicron (Bt), Bacteroides uniformis (Bu), and B. fluxus (Bf), which have varying specificities for distinct beta-glucans. Ligand complexes provide definitive insight into beta(1,3)-glucan selectivity in the HGM, including structural features enabling dual beta(1,3)-glucan/mixed-linkage beta(1,3)/beta(1,4)-glucan-binding capability in some orthologs. The tertiary structural conservation of SusD-like SGBPs-A is juxtaposed with the diverse architectures and binding modes of the SGBPs-B. Specifically, the structures of the trimodular BtSGBP-B and BuSGBP-B revealed a tandem repeat of carbohydrate-binding module-like domains connected by long linkers. In contrast, BfSGBP-B comprises a bimodular architecture with a distinct beta-barrel domain at the C terminus that bears a shallow binding canyon. The molecular insights obtained here contribute to our fundamental understanding of HGM function, which in turn may inform tailored microbial intervention therapies.

Genes in order:

HMPREF9446_RS02735 (bglX), 1-2253 (-): CAZyme, GH3
HMPREF9446_RS02740, 2256-3548 (-): CAZyme, GH158
HMPREF9446_RS02745, 3688-4560 (-): PKD domain-containing protein
HMPREF9446_RS02750, 4590-6122 (-): RagB/SusD family nutrient uptake outer membrane protein
HMPREF9446_RS02755, 6144-9326 (-): transporter, TC 1.B.14.6.1
HMPREF9446_RS02760, 9617-12502 (-): transcription factor, GerE